# Idrocilamide (INN)
KEGG drug D08063
Also called: Srilane (TN)

[Properties]
* Formula: C11H13NO2
* Exact mass: 191.0946
* Mol weight: 191.23

[Efficacy]
* Muscle relaxant

[Classification]
* Anatomical Therapeutic Chemical (ATC) classification > M MUSCULO-SKELETAL SYSTEM > M02 TOPICAL PRODUCTS FOR JOINT AND MUSCULAR PAIN > M02A TOPICAL PRODUCTS FOR JOINT AND MUSCULAR PAIN > M02AX Other topical products for joint and muscular pain > M02AX05 Idrocilamide

[Comment]
* ATC code: M02AX05

[Cross-references]
* CAS: 6961-46-2
* PubChem: 96024755
* LigandBox: D08063
* J-GLOBAL: J8.866H
